Tmem43 (MGI:MGI:1921372)
Organism: Mus musculus
Type: Gene Ontology causal activity model

Annotated activities:
- Tmem43 has identical protein binding [physical interaction: PMID 18230648]
- Tmem43 acts causally upstream of or within nuclear membrane organization [direct assay: PMID 18230648]
Other statements:
- Tmem43 (located in endoplasmic reticulum lumen) [direct assay: PMID 18230648]
- Tmem43 (located in nuclear inner membrane) [direct assay: PMID 18230648]